EC 2.7.7.72: CCA tRNA nucleotidyltransferase (BRENDA) (part 3 of 4)

Protein in Geobacillus stearothermophilus: studied in [Hoffmeier 2010, Mörl 2010]; cca (Q7SIB1) [Ernst 2018]
Reaction and mechanism in Geobacillus stearothermophilus: a tRNA precursor + 2 CTP + ATP = a tRNA with a 3' CCA end + 3 diphosphate (catalytic core and reaction mechanism of class II CCA-adding enzymes, overview) [Mörl 2010]
Natural substrates and products in Geobacillus stearothermophilus: CCA-adding enzymes recognize tRNA and tRNA-like structures as substrates, select and discriminate the correct nucleotides CTP and ATP against UTP and GTP, and, after incorporation of two C residues, the nucleotide specificity has to switch towards ATP without the help of a nucleic acid template. The enzymes have to stop polymerization exactly after three positions and recognize partial CCA-ends and add only the missing residues for completion, instead of stubbornly adding CCA-ends to their substrates, overview [Mörl 2010]
Substrates and products in Geobacillus stearothermophilus: yeast tRNAPhe + 2 CTP + ATP -> yeast tRNAPhe with 3'-CCA end + 3 diphosphate (preparation of substrate lacking the CCA-terminus or ending with a partial CCA-end) [Hoffmeier 2010]; tRNA(Phe) precursor + 2 CTP + ATP -> tRNA(Phe) with a 3' CCA end + 3 diphosphate (substrate is tRNA(Phe) precursor from Saccharomyces cerevisiae) [Ernst 2018]
Activators (+) in Geobacillus stearothermophilus: protein Hfq (the multifunctional protein Hfq, originally discovered as a host factor for phage Qb, can stimulate the CCA-adding activity, Hfq facilitates the release of the reaction product, after CCA addition has taken place) [Mörl 2010]
KM in Geobacillus stearothermophilus: 0.004 mM for ATP (pH 7.6, 25°C) [Ernst 2018]; 0.013 mM for ATP (pH 7.6, 4°C) [Ernst 2018]; 0.02 mM for ATP (pH 7.6, 55°C) [Ernst 2018]
kcat in Geobacillus stearothermophilus: 0.0057 s-1 for ATP (pH 7.6, 4°C) [Ernst 2018]; 0.092 s-1 for ATP (pH 7.6, 25°C) [Ernst 2018]; 1.58 s-1 for ATP (pH 7.6, 55°C) [Ernst 2018]
kcat/KM in Geobacillus stearothermophilus: 0.432 mM-1 s-1 for ATP (pH 7.6, 4°C) [Ernst 2018]; 26.286 mM-1 s-1 for ATP (pH 7.6, 25°C) [Ernst 2018]; 79 mM-1 s-1 for ATP (pH 7.6, 55°C) [Ernst 2018]
Function in Geobacillus stearothermophilus: evolution (a class II CCA-adding enzyme. Compared to class I, class II CCA-adding enzymes show a much higher evolutionary conservation of individual catalytic core motifs. Evolution of class I and class II CCA-adding enzymes as well as poly(A) polymerases, overview) [Mörl 2010]; malfunction (mutations around the active site of the Sulfolobus shibatae enzyme interfere with CCA-addition, but have only a minor affect on tRNA binding) [Mörl 2010]; structure-function relationship, overview. The active site is located in the N-terminal part of the enzyme and consists of five elements that are involved in metal ion binding, catalysis, ribose recognition, nucleotide selection, and templating. Motif A is located in the head domain and includes the general signature motif of all nucleotidyltransferases with the two metal-binding carboxylates DxD that are involved in catalysis and binding of the triphosphate moiety of the incoming nucleotides. The head domain carries motif B, where highly conserved residues play a critical role in discriminating between NTPs and dNTPs. The neck domain contains motif D, a single nucleotide-binding pocket that is specific for binding of CTP and ATP. Head and neck domain form a cleft that binds the incoming nucleotide as well as the 3'-end of the tRNA primer. The body and tail domains at the enzyme's C-terminus recognize the top-half region of the tRNA primer. The CCA-enzyme does not move along the tRNA during synthesis but remains at a fixed position [Mörl 2010]; physiological function (CCA-adding enzymes represent vital components of the cell's tRNA maturation and maintenance system. The CCA end, added to the tRNA by the CCA tRNA nucleotidyltransferase, is the site of aminoacylation, and aminoacyl tRNA synthetases fuse the individual amino acids to the ribose moiety of the terminal A residue. Secondly, the CCA terminus is required for the correct positioning of the aminoacyl-tRNA in the ribosome's A- and P-site in order to guarantee an efficient peptidyl transfer reaction. The CCA-adding enzyme represents an essential activity in the majority of organisms) [Mörl 2010]; metabolism (comparison of the corresponding enzymes of Exiguobacterium sibiricum that is able to tolerate temperatures of -2.5°C and Planococcus halocryophilus, growing at -15°C, and those of Bacillus subtilis subsp. subtilis and Geobacillus stearothermophilus. The cold-adapted polymerases show a remarkable error rate during CCA synthesis in vitro as well as in vivo. CCA-adding activity at low temperatures is achieved at the expense of structural stability, and results in a reduced polymerization fidelity) [Ernst 2018]
Variants in Geobacillus stearothermophilus: replacement of residues 66-87 in the Escherichia coli enzyme by the Bacillus stearothermophilus loop element, resulting in chimera EBE. Whereas the wild-type enzymes incorporate the complete CCA sequence, the chimeric enzyme EBE shows a reduced activity and adds only 2 C residues to the tRNA substrate. The chimera EBE shows a reduced kcat for A-incorporation. The corresponding KM value is consistent with the KM values of the loop donor enzymes [Hoffmeier 2010]; exchange of the N- and C-termini (carrying the catalytic core and the tRNA binding region, respectively) of Exiguobacterium sibiricum and Geobacillus stearothermophilus enzymes. The chimera show a reaction temperature optimum comparable to that of the parental cold-adapted enzyme, and both show a single-step denaturation curve with melting temperatures of 55 to 57°C [Ernst 2018]
Thermal stability in Geobacillus stearothermophilus: 73 °C (melting temperature) [Ernst 2018]
Cloning in Geobacillus stearothermophilus: expression in Escherichia coli [Hoffmeier 2010, Ernst 2018]
Names used in Geobacillus stearothermophilus: CCA-adding enzyme [Mörl 2010]; class II CCA-adding enzyme [Mörl 2010]

Protein in Thermus thermophilus: TT_C0556 (Q72K91) [Bralley 2009]; studied in [Mörl 2010, Vörtler 2010]
Reaction and mechanism in Thermus thermophilus: a tRNA precursor + 2 CTP + ATP = a tRNA with a 3' CCA end + 3 diphosphate (catalytic core and reaction mechanism of class II CCA-adding enzymes, overview) [Mörl 2010]
Natural substrates and products in Thermus thermophilus: CCA-adding enzymes recognize tRNA and tRNA-like structures as substrates, select and discriminate the correct nucleotides CTP and ATP against UTP and GTP, and, after incorporation of two C residues, the nucleotide specificity has to switch towards ATP without the help of a nucleic acid template. The enzymes have to stop polymerization exactly after three positions and recognize partial CCA-ends and add only the missing residues for completion, instead of stubbornly adding CCA-ends to their substrates, overview [Mörl 2010]; the specific enzyme incorporates only a highly restricted number of nucleotides in a tRNA primer and then stops polymerization at a high efficiency and accuracy. It selects exclusively CTP and ATP for incorporation and discriminates strongly against the other two nucleotide triphosphates. It does not require a nucleic acid template for directing order and nature of nucleotides to be inserted and is highly selective for tRNA-like structures as a polymerization substrate. The enzyme fulfills both functions in maintenance/repair as well as de novo polymerization [Vörtler 2010]
Substrates and products in Thermus thermophilus: ATP + tRNA-C-C -> tRNA-C-C-A + diphosphate [Bralley 2009]; class 2 enzymes select the nucleotides to be incorporated by a true amino acid template that consists of the three highly conserved residues glutamic acid, aspartic acid and arginine (EDxxR). The arginine residue forms hydrogen bonds with ATP (1 bond) and CTP (2 bonds), assisted by aspartate that contributes one hydrogen bond [Vörtler 2010]
Metals and ions in Thermus thermophilus: Mg2+ (essentially required, two metal ions are coordinated by highly conserved carboxylates and fulfill specific roles in catalyzing the reaction. Metal ion A activates the 3'-hydroxyl group of the primer for a nucleophilic in-line attack on the alpha-phosphate of the incoming NTP, while metal ion B promotes the leaving of the diphosphate group that is released during this reaction) [Vörtler 2010]; Mn2+ cannot substitute for Mg2+ [Vörtler 2010]
Activators (+) in Thermus thermophilus: protein Hfq (the multifunctional protein Hfq, originally discovered as a host factor for phage Qb, can stimulate the CCA-adding activity, Hfq facilitates the release of the reaction product, after CCA addition has taken place) [Mörl 2010]
Function in Thermus thermophilus: evolution (a class II CCA-adding enzyme. Compared to class I, class II CCA-adding enzymes show a much higher evolutionary conservation of individual catalytic core motifs. Evolution of class I and class II CCA-adding enzymes as well as poly(A) polymerases, overview) [Mörl 2010]; malfunction (mutations around the active site of the Sulfolobus shibatae enzyme interfere with CCA-addition, but have only a minor affect on tRNA binding) [Mörl 2010]; structure-function relationship, overview. The active site is located in the N-terminal part of the enzyme and consists of five elements that are involved in metal ion binding, catalysis, ribose recognition, nucleotide selection, and templating. Motif A is located in the head domain and includes the general signature motif of all nucleotidyltransferases with the two metal-binding carboxylates DxD that are involved in catalysis and binding of the triphosphate moiety of the incoming nucleotides. The head domain carries motif B, where highly conserved residues play a critical role in discriminating between NTPs and dNTPs. The neck domain contains motif D, a single nucleotide-binding pocket that is specific for binding of CTP and ATP. Head and neck domain form a cleft that binds the incoming nucleotide as well as the 3'-end of the tRNA primer. The body and tail domains at the enzyme's C-terminus recognize the top-half region of the tRNA primer. The CCA-enzyme does not move along the tRNA during synthesis but remains at a fixed position [Mörl 2010]; physiological function (CCA-adding enzymes represent vital components of the cell's tRNA maturation and maintenance system. The CCA end, added to the tRNA by the CCA tRNA nucleotidyltransferase, is the site of aminoacylation, and aminoacyl tRNA synthetases fuse the individual amino acids to the ribose moiety of the terminal A residue. Secondly, the CCA terminus is required for the correct positioning of the aminoacyl-tRNA in the ribosome's A- and P-site in order to guarantee an efficient peptidyl transfer reaction. The CCA-adding enzyme represents an essential activity in the majority of organisms) [Mörl 2010]; evolution (with a possible origin of ancient telomerase-like activity, the CCA-adding enzymes obviously emerged twice during evolution, leading to structurally different, but functionally identical enzymes. While the enzyme class 1 is exclusively found in archaea, class 2 tRNA-nucleotidyltransferases are present in eukaryotes and bacteria. Class 1 enzymes have a tRNA-binding body domain consisting of a beta sheet with flanking alpha helices. Head and neck domains form the active site and are also composed of alpha-helical and beta-sheet elements. The chemical mechanism underlying the polymerization appears conserved in all polymerases across the three kingdoms of life) [Vörtler 2010]
Function in Thermus thermophilus: malfunction (CCA ends with misincorporated nucleotides are only rarely detected. Only under rather artificial in vitro conditions, e.g. in the presence of Mn2+ ions instead of Mg2+ or deviating NTP concentrations, incorporation of CCC as well as poly(C) tails can be observed) [Vörtler 2010]; in class 2 enzymes, only the head domain carries a beta-sheet and forms the nucleotidyltransferase core, while neck, body and tail consist exclusively of alpha helices, giving the enzyme a hook- or seahorse-like overall structure, structure-function relationship, overview [Vörtler 2010]; physiological function (tRNA-nucleotidyltransferases are RNA polymerases responsible for the synthesis of the nucleotide triplet CCA at the 3'-terminus of tRNAs. As this CCA end represents an essential functional element for aminoacylation and translation, the CCA-adding enzymes are of vital importance in all organisms. The enzyme fulfills both functions in maintenance/repair as well as de novo polymerization) [Vörtler 2010]
Subunits in Thermus thermophilus: in class 2 enzymes, only the head domain carries a beta-sheet and forms the nucleotidyltransferase core, while neck, body and tail consist exclusively of alpha helices, giving the enzyme a hook- or seahorse-like overall structure, structure-function relationship, overview [Vörtler 2010]
Cloning in Thermus thermophilus: expressed in Escherichia coli [Bralley 2009]
Names used in Thermus thermophilus: CCA-adding enzyme [Bralley 2009, Mörl 2010, Vörtler 2010]; CCA-adding enzyme/poly(A) polymerase [Bralley 2009]; class II CCA-adding enzyme [Mörl 2010]; class 2 tRNA-nucleotidyltransferase [Vörtler 2010]

Protein in Bacillus subtilis: studied in [Campos-Guillen 2010]; cca (P42977) [Ernst 2018]
Substrates and products in Bacillus subtilis: tRNACys + 2 CTP + ATP -> tRNACys with 3'-CCA end + 3 diphosphate (insertional editing of substrate is not required for addition of the CCA sequence by CCase) [Campos-Guillen 2010]; tRNA(Phe) precursor + 2 CTP + ATP -> tRNA(Phe) with a 3' CCA end + 3 diphosphate (substrate is tRNA(Phe) precursor from Saccharomyces cerevisiae) [Ernst 2018]
KM in Bacillus subtilis: 0.005 mM for ATP (pH 7.6, 25°C) [Ernst 2018]; 0.009 mM for ATP (pH 7.6, 4°C) [Ernst 2018]; 0.012 mM for ATP (pH 7.6, 40°C) [Ernst 2018]
kcat in Bacillus subtilis: 0.036 s-1 for ATP (pH 7.6, 4°C) [Ernst 2018]; 0.201 s-1 for ATP (pH 7.6, 25°C) [Ernst 2018]; 0.69 s-1 for ATP (pH 7.6, 40°C) [Ernst 2018]
kcat/KM in Bacillus subtilis: 4.138 mM-1 s-1 for ATP (pH 7.6, 4°C) [Ernst 2018]; 37.925 mM-1 s-1 for ATP (pH 7.6, 25°C) [Ernst 2018]; 57.5 mM-1 s-1 for ATP (pH 7.6, 40°C) [Ernst 2018]
Function in Bacillus subtilis: physiological function (CCA transferase participates in the maturation of tRNA lacking a CCA 3'-end) [Campos-Guillen 2010]; metabolism (comparison of the corresponding enzymes of Exiguobacterium sibiricum that is able to tolerate temperatures of -2.5°C and Planococcus halocryophilus, growing at -15°C, and those of Bacillus subtilis subsp. subtilis and Geobacillus stearothermophilus) [Ernst 2018]
Variants in Bacillus subtilis: construction of a conditional CCA transferase mutant that exhibits a 20% increase in doubling time when grown in the absence of inducer IPTG, and a growth rate identical to that of the wild-type strain when grown with IPTG. The cca mutation in combination with either pnpA, encoding PNPase, an enzyme with exonuclease and poly(A) polymerase activities, or rnr, encoding RNase R, an enzyme that degrades strong stem-loop structures, affects growth more than either mutation alone [Campos-Guillen 2010]
Temperature optimum in Bacillus subtilis: 20-30 °C [Ernst 2018]
Thermal stability in Bacillus subtilis: 38 °C (melting temperature) [Ernst 2018]
Cloning in Bacillus subtilis: expression in Escherichia coli [Ernst 2018]
Names used in Bacillus subtilis: CCA transferase [Campos-Guillen 2010]; CCase [Campos-Guillen 2010]

Protein in Aquifex aeolicus: studied in [Vörtler 2010]; aq_2158 (O67911) (cf. EC 2.7.7.19) [Yamashita 2014]
Natural substrates and products in Aquifex aeolicus: the specific enzyme incorporates only a highly restricted number of nucleotides in a tRNA primer and then stops polymerization at a high efficiency and accuracy. It selects exclusively CTP and ATP for incorporation and discriminates strongly against the other two nucleotide triphosphates. It does not require a nucleic acid template for directing order and nature of nucleotides to be inserted and is highly selective for tRNA-like structures as a polymerization substrate. The enzyme fulfills both functions in maintenance/repair as well as de novo polymerization [Vörtler 2010]
Substrates and products in Aquifex aeolicus: class 2 enzymes select the nucleotides to be incorporated by a true amino acid template that consists of the three highly conserved residues glutamic acid, aspartic acid and arginine (EDxxR). The arginine residue forms hydrogen bonds with ATP (1 bond) and CTP (2 bonds), assisted by aspartate that contributes one hydrogen bond [Vörtler 2010]; in Aquifex aeolicus, 3'-terminal CCA (CCA-3' at positions 74-76) of tRNA is synthesized by CC-adding and A-adding enzymes collaboratively. CC addition onto tRNA is catalyzed by poly A polymerase. After C74 addition in an enclosed active pocket and diphosphate release, the tRNA translocates and rotates relative to the enzyme, and C75 addition occurs in the same active pocket as C74 addition. At both the C74-adding and C75-adding stages, CTP is selected by Watson-Crick-like hydrogen bonds between the cytosine of CTP and conserved Asp and Arg residues in the pocket. After C74C75 addition and diphosphate release, the tRNA translocates further and drops off the enzyme [Yamashita 2014]
Metals and ions in Aquifex aeolicus: Mg2+ (essentially required, two metal ions are coordinated by highly conserved carboxylates and fulfill specific roles in catalyzing the reaction. Metal ion A activates the 3'-hydroxyl group of the primer for a nucleophilic in-line attack on the alpha-phosphate of the incoming NTP, while metal ion B promotes the leaving of the diphosphate group that is released during this reaction) [Vörtler 2010]; Mn2+ cannot substitute for Mg2+ [Vörtler 2010]
Function in Aquifex aeolicus: evolution (with a possible origin of ancient telomerase-like activity, the CCA-adding enzymes obviously emerged twice during evolution, leading to structurally different, but functionally identical enzymes. While the enzyme class 1 is exclusively found in archaea, class 2 tRNA-nucleotidyltransferases are present in eukaryotes and bacteria. Class 1 enzymes have a tRNA-binding body domain consisting of a beta sheet with flanking alpha helices. Head and neck domains form the active site and are also composed of alpha-helical and beta-sheet elements. The chemical mechanism underlying the polymerization appears conserved in all polymerases across the three kingdoms of life) [Vörtler 2010]; malfunction (CCA ends with misincorporated nucleotides are only rarely detected. Only under rather artificial in vitro conditions, e.g. in the presence of Mn2+ ions instead of Mg2+ or deviating NTP concentrations, incorporation of CCC as well as poly(C) tails can be observed) [Vörtler 2010]; in class 2 enzymes, only the head domain carries a beta-sheet and forms the nucleotidyltransferase core, while neck, body and tail consist exclusively of alpha helices, giving the enzyme a hook- or seahorse-like overall structure, structure-function relationship, overview [Vörtler 2010]; physiological function (tRNA-nucleotidyltransferases are RNA polymerases responsible for the synthesis of the nucleotide triplet CCA at the 3'-terminus of tRNAs. As this CCA end represents an essential functional element for aminoacylation and translation, the CCA-adding enzymes are of vital importance in all organisms. The enzyme fulfills both functions in maintenance/repair as well as de novo polymerization) [Vörtler 2010]
Subunits in Aquifex aeolicus: in class 2 enzymes, only the head domain carries a beta-sheet and forms the nucleotidyltransferase core, while neck, body and tail consist exclusively of alpha helices, giving the enzyme a hook- or seahorse-like overall structure, structure-function relationship, overview [Vörtler 2010]
Names used in Aquifex aeolicus: CCA-adding enzyme [Vörtler 2010]; class 2 tRNA-nucleotidyltransferase [Vörtler 2010]; AAS [Yamashita 2014]; CC-adding enzyme [Yamashita 2014]; pcnB2 [Yamashita 2014]; pcnB2 aq_2158 [Yamashita 2014]; poly A polymerase [Yamashita 2014]

Protein in Saccharomyces cerevisiae: CCA1 (P21269) [Poehler 2019]
Natural substrates and products in Saccharomyces cerevisiae: a tRNA precursor + 2 CTP + ATP -> a tRNA with a 3' CCA end + 3 diphosphate [Poehler 2019]
Substrates and products in Saccharomyces cerevisiae: tRNAHis+G-1 + 2 CTP + ATP -> tRNAHis+G-1 with a 3' CCA end + 3 diphosphate [Poehler 2019]; tRNAHisDELTAG-1 + 2 CTP + ATP -> tRNAHisDELTAG-1 with a 3' CCA end + 3 diphosphate [Poehler 2019]
Metals and ions in Saccharomyces cerevisiae: Mg2+ (required) [Poehler 2019]
KM in Saccharomyces cerevisiae: steady-state Michaelis-Menten kinetics, overview. As the limited solubility properties of RNA do not allow for using excessive saturating conditions in these analyses, the obtained parameters represent apparent values typical for CCA-addition kinetics. Kinetic analysis of CCA-addition for both tRNA variants [Poehler 2019]; 0.0016 mM for tRNAHisDELTAG-1 (pH and temperature not specified in the publication, recombinant enzyme) [Poehler 2019]; 0.0029 mM for tRNAHis+G-1 (pH and temperature not specified in the publication, recombinant enzyme) [Poehler 2019]
kcat in Saccharomyces cerevisiae: 0.418 s-1 for tRNAHis+G-1 (pH and temperature not specified in the publication, recombinant enzyme) [Poehler 2019]; 0.458 s-1 for tRNAHisDELTAG-1 (pH and temperature not specified in the publication, recombinant enzyme) [Poehler 2019]
kcat/KM in Saccharomyces cerevisiae: 144.3 mM-1 s-1 for tRNAHis+G-1 (pH and temperature not specified in the publication, recombinant enzyme) [Poehler 2019]; 286.5 mM-1 s-1 for tRNAHisDELTAG-1 (pH and temperature not specified in the publication, recombinant enzyme) [Poehler 2019]
Function in Saccharomyces cerevisiae: metabolism (in eukaryotes including yeast, both 3'-CCA and 5'-G-1 are added posttranscriptionally by tRNA nucleotidyltransferase and tRNAHis guanylyltransferase, respectively. These two cytosolic enzymes might compete for the same tRNA, but tRNAHis guanylyltransferase clearly prefers a substrate carrying a CCA terminus. Thus, although many tRNA maturation steps can occur in a rather random order, pathway where CCA-addition precedes G-1 incorporation is likely in Saccharomyces cerevisiae. The 3'-CCA triplet and a discriminator position A73 act as positive elements for G-1 incorporation, ensuring the fidelity of G-1 addition. Sequential order of tRNAHis processing, overview. The enzymes do not compete for the substrate. Instead, the differing substrate preferences lead to a sequential order of nucleotide incorporation at 5'- and 3'-ends, resulting in a mature tRNAHis in the cytosol) [Poehler 2019]; physiological function (the 3'-CCA triplet and a discriminator position A73 act as positive elements for G-1 incorporation, ensuring the fidelity of G-1 addition. The CCA-adding enzyme catalyzes CCA incorporation on tRNAHis lacking G-1 (tRNAHisDELTAG-1) and tRNAHis+G-1 from Saccharomyces cerevisiae) [Poehler 2019]
Localisation in Saccharomyces cerevisiae: cytosol [Poehler 2019]
Variants in Saccharomyces cerevisiae: Saccharomyces cerevisiae tRNAHis transcripts with and without G-1 are generated, carrying a C73 discriminator instead of the wild-type A73 position (tRNAHisDELTAG-1 A73C and tRNAHis+G-1 A73C). Due to the additional base pair G-1/C73, tRNAHis+G-1 A73C carries an extended acceptor stem with a base-paired discriminator position. This situation does not affect CCA-addition catalyzed by the CCA-adding enzyme and results in a similarly efficient CCA incorporation to tRNAHis+G-1 A73C compared to tRNAHisDELTAG-1 A73C. Both tRNAHis substrates with a cytosine at the discriminator position are readily accepted as substrates for CCA-addition, showing comparable band patterns like the wild-type tRNAHis containing an A73. Analysis of G-1 incorporation on tRNAHis A73C variants with and without 3'-CCA-end shows significant preference of Thg1 for tRNAHis containing the 3'-CCA, both in terms of rate and maximal amount of product formed in the reactions, kinetic analysis [Poehler 2019]
Names used in Saccharomyces cerevisiae: CCA-adding enzyme [Poehler 2019]

Protein in Geobacter sulfurreducens: strain ATCC 51573 [Bralley 2009]
Substrates and products in Geobacter sulfurreducens: ATP + tRNA-C-C -> tRNA-C-C-A + diphosphate [Bralley 2009]; CTP + tRNA-C -> tRNA-C-C + diphosphate [Bralley 2009]; NTSFIII is inactive with CTP and tRNAAsp-C as substrates [Bralley 2009]
Molecular weight in Geobacter sulfurreducens: 45590 Da (NTSFII) [Bralley 2009]; 98390 Da (NTSFIII) [Bralley 2009]
Cloning in Geobacter sulfurreducens: expressed in Escherichia coli BL21(DE3)/pLysS Rosetta cells [Bralley 2009]
Purification in Geobacter sulfurreducens: purified by a combination of ammonium sulfate fractionation, gel filtration, and hydrophobic interaction chromatography (NTSFII) [Bralley 2009]; purified by a combination of anion-exchange chromatography and hydrophobic interaction chromatography [Bralley 2009]
Names used in Geobacter sulfurreducens: A-adding tRNA nucleotidyltransferase [Bralley 2009]; C-adding tRNA nucleotidyltransferase [Bralley 2009]; NTSFII [Bralley 2009]; NTSFIII [Bralley 2009]; TNT [Bralley 2009]

Protein in Exiguobacterium sibiricum: Exig_1782 (B1YHR1) [Ernst 2018]
Substrates and products in Exiguobacterium sibiricum: tRNA(Phe) precursor + 2 CTP + ATP -> tRNA(Phe) with a 3' CCA end + 3 diphosphate (substrate is tRNA(Phe) precursor from Saccharomyces cerevisiae) [Ernst 2018]
KM in Exiguobacterium sibiricum: 0.059 mM for ATP (pH 7.6, 25°C) [Ernst 2018]; 0.934 mM for ATP (pH 7.6, 4°C) [Ernst 2018]
kcat in Exiguobacterium sibiricum: 0.08 s-1 for ATP (pH 7.6, 4°C) [Ernst 2018]; 0.149 s-1 for ATP (pH 7.6, 25°C) [Ernst 2018]
kcat/KM in Exiguobacterium sibiricum: 0.086 mM-1 s-1 for ATP (pH 7.6, 4°C) [Ernst 2018]; 2.614 mM-1 s-1 for ATP (pH 7.6, 25°C) [Ernst 2018]
Function in Exiguobacterium sibiricum: metabolism (comparison of the corresponding enzymes of Exiguobacterium sibiricum that is able to tolerate temperatures of -2.5°C and Planococcus halocryophilus, growing at -15°C, and those of Bacillus subtilis subsp. subtilis and Geobacillus stearothermophilus. The cold-adapted polymerases show a remarkable error rate during CCA synthesis in vitro as well as in vivo. CCA-adding activity at low temperatures is achieved at the expense of structural stability, and results in a reduced polymerization fidelity) [Ernst 2018]
Variants in Exiguobacterium sibiricum: exchange of the N- and C-termini (carrying the catalytic core and the tRNA binding region, respectively) of Exiguobacterium sibiricum and Geobacillus stearothermophilus enzymes. The chimera show a reaction temperature optimum comparable to that of the parental cold-adapted enzyme, and both show a single-step denaturation curve with melting temperatures of 55 to 57°C [Ernst 2018]
Temperature optimum in Exiguobacterium sibiricum: 20-30 °C [Ernst 2018]
Thermal stability in Exiguobacterium sibiricum: 33 °C (melting temperature) [Ernst 2018]
Cloning in Exiguobacterium sibiricum: expression in Escherichia coli [Ernst 2018]
Names used in Exiguobacterium sibiricum: Exig_1782 [Ernst 2018]

Protein in Thermotoga maritima: studied in [Mörl 2010]; TM_0715 (Q9WZH4) [Yamashita 2016]
Reaction and mechanism in Thermotoga maritima: a tRNA precursor + 2 CTP + ATP = a tRNA with a 3' CCA end + 3 diphosphate (catalytic core and reaction mechanism of class II CCA-adding enzymes, overview) [Mörl 2010]
Natural substrates and products in Thermotoga maritima: CCA-adding enzymes recognize tRNA and tRNA-like structures as substrates, select and discriminate the correct nucleotides CTP and ATP against UTP and GTP, and, after incorporation of two C residues, the nucleotide specificity has to switch towards ATP without the help of a nucleic acid template. The enzymes have to stop polymerization exactly after three positions and recognize partial CCA-ends and add only the missing residues for completion, instead of stubbornly adding CCA-ends to their substrates, overview [Mörl 2010]
Function in Thermotoga maritima: evolution (a class II CCA-adding enzyme. Compared to class I, class II CCA-adding enzymes show a much higher evolutionary conservation of individual catalytic core motifs. The templating motif carries the sequence DDxxR, a slight deviation from the usual EDxxR motif. Evolution of class I and class II CCA-adding enzymes as well as poly(A) polymerases, overview) [Mörl 2010]; malfunction (mutations around the active site of the Sulfolobus shibatae enzyme interfere with CCA-addition, but have only a minor affect on tRNA binding) [Mörl 2010]; structure-function relationship, overview. The active site is located in the N-terminal part of the enzyme and consists of five elements that are involved in metal ion binding, catalysis, ribose recognition, nucleotide selection, and templating. Motif A is located in the head domain and includes the general signature motif of all nucleotidyltransferases with the two metal-binding carboxylates DxD that are involved in catalysis and binding of the triphosphate moiety of the incoming nucleotides. The head domain carries motif B, where highly conserved residues play a critical role in discriminating between NTPs and dNTPs. The neck domain contains motif D, a single nucleotide-binding pocket that is specific for binding of CTP and ATP. Head and neck domain form a cleft that binds the incoming nucleotide as well as the 3'-end of the tRNA primer. The body and tail domains at the enzyme's C-terminus recognize the top-half region of the tRNA primer. The CCA-enzyme does not move along the tRNA during synthesis but remains at a fixed position [Mörl 2010]; physiological function (CCA-adding enzymes represent vital components of the cell's tRNA maturation and maintenance system. The CCA end, added to the tRNA by the CCA tRNA nucleotidyltransferase, is the site of aminoacylation, and aminoacyl tRNA synthetases fuse the individual amino acids to the ribose moiety of the terminal A residue. Secondly, the CCA terminus is required for the correct positioning of the aminoacyl-tRNA in the ribosome's A- and P-site in order to guarantee an efficient peptidyl transfer reaction. The CCA-adding enzyme represents an essential activity in the majority of organisms) [Mörl 2010]; physiological function (enzyme terminates RNA synthesis after completion of 3'-CCA addition, and discriminates 3'-mature tRNA from 3'-immature tRNA. After completion of 3'-CCA addition at the catalytic site, the 3'-CCA refolds and relocates to the release site, which is discrete from the catalytic site. The 3'-CCA forms a continuously stacked, stable conformation together with the enzyme. Consequently, the 3'-mature tRNA rotates relative to the surface of the enzyme, and only the 3'-mature tRNA is ready for release. The 3'-regions of immature tRNAs cannot form the stable stacking conformation in the release site. Thus, the 3' end is relocated in the catalytic site, and the 3'-CCA is reconstructed) [Yamashita 2016]
Crystal structure in Thermotoga maritima: crystal structure analysis [Mörl 2010]
Names used in Thermotoga maritima: CCA-adding enzyme [Mörl 2010]; class II CCA-adding enzyme [Mörl 2010]; TM_0715 [Yamashita 2016]

References:
[Bralley 2009] Bralley, P.; Cozad, M.; Jones, G. Geobacter sulfurreducens contains separate C- and A-adding tRNA nucleotidyltransferases and a poly(A) polymerase (2009), J. Bacteriol., 91, 109-114.
[Campos-Guillen 2010] Campos-Guillen, J.; Arvizu-Gomez, J.L.; Jones, G.H.; Olmedo-Alvarez, G. Characterization of tRNA(Cys) processing in a conditional Bacillus subtilis CCase mutant reveals the participation of RNase R in its quality control (2010), Microbiology, 156, 2102-2111.
[Hoffmeier 2010] Hoffmeier, A.; Betat, H.; Bluschke, A.; Gunther, R.; Junghanns, S.; Hofmann, H.J.; Morl, M. Unusual evolution of a catalytic core element in CCA-adding enzymes (2010), Nucleic Acids Res., 38, 4436-4447.
[Mörl 2010] Mörl, M.; Betat, H.; Rammelt, C. TRNA nucleotidyltransferases: ancient catalysts with an unusual mechanism of polymerization (2010), Cell. Mol. Life Sci., 67, 1447-1463.
[Vörtler 2010] Vörtler, S.; Mörl, M. tRNA-nucleotidyltransferases: Highly unusual RNA polymerases with vital functions (2010), FEBS Lett., 584, 297-302.
[Yamashita 2014] Yamashita, S.; Takeshita, D.; Tomita, K. Translocation and rotation of tRNA during template-independent RNA polymerization by tRNA nucleotidyltransferase (2014), Structure, 22, 315-325.
[Yamashita 2016] Yamashita, S.; Tomita, K. Mechanism of 3-matured tRNA discrimination from 3-immature tRNA by class-II CCA-adding enzyme (2016), Structure, 24, 918-925.
[Poehler 2019] Poehler, M.T.; Roach, T.M.; Betat, H.; Jackman, J.E.; Moerl, M. A temporal order in 5'-and 3'-processing of eukaryotic tRNAHis (2019), Int. J. Mol. Sci., 20, 1384 .
[Ernst 2018] Ernst, F.G.M.; Erber, L.; Sammler, J.; Juehling, F.; Betat, H.; Moerl, M. Cold adaptation of tRNA nucleotidyltransferases A tradeoff in activity, stability and fidelity (2018), RNA Biol., 15, 144-155 .